an N-acetyl-beta-D-glucosaminyl-(1->4)-1,6-anhydro-N-acetyl-beta-D-muramyl derivative + H2O = an N-acetyl-beta-D-glucosaminyl-(1->4)-1,6-anhydro-beta-D-muramyl derivative + acetate
Rhea reaction RHEA:86331

Left side:
- an N-acetyl-beta-D-glucosaminyl-(1->4)-1,6-anhydro-N-acetyl-beta-D-muramyl derivative [N-acetyl-β-D-glucosaminyl-(1→4)-1,6-anhydro-N-acetyl-β-D-muramyl derivative]: CHEBI:235538; formula C19H28N2O11R2, charge 0; SMILES *O[C@H]1[C@H](O)[C@@H](NC(C)=O)[C@H](O[C@H]2[C@H](O[C@H](C)C([1*])=O)[C@@H](NC(C)=O)[C@@H]3OC[C@H]2O3)O[C@@H]1CO
- H2O [water]: CHEBI:15377; formula H2O, charge 0; SMILES O
Right side:
- an N-acetyl-beta-D-glucosaminyl-(1->4)-1,6-anhydro-beta-D-muramyl derivative [N-acetyl-β-D-glucosaminyl-(1→4)-1,6-anhydro-β-D-muramyl derivative(1+)]: CHEBI:235539; formula C17H27N2O10R2, charge 1; SMILES *O[C@H]1[C@H](O)[C@@H](NC(C)=O)[C@H](O[C@H]2[C@H](O[C@H](C)C([1*])=O)[C@@H]([NH3+])[C@@H]3OC[C@H]2O3)O[C@@H]1CO
- acetate: CHEBI:30089; formula C2H3O2, charge -1; SMILES CC(=O)[O-]
Reaction SMILES (left to right): *O[C@H]1[C@H](O)[C@@H](NC(C)=O)[C@H](O[C@H]2[C@H](O[C@H](C)C([1*])=O)[C@@H](NC(C)=O)[C@@H]3OC[C@H]2O3)O[C@@H]1CO.[H]O[H]>>*O[C@H]1[C@H](O)[C@@H](NC(C)=O)[C@H](O[C@H]2[C@H](O[C@H](C)C([1*])=O)[C@@H]([NH3+])[C@@H]3OC[C@H]2O3)O[C@@H]1CO.CC(=O)[O-]
Status: approved, chemically balanced.

Enzymes curated in Swiss-Prot (1 proteins, 1 organisms):
- Agrobacterium fabrum (strain C58 / ATCC 33970) (Agrobacterium tumefaciens (strain C58)): mdaA, Peptidoglycan anhydro-N-acetylmuropeptide deacetylase (A9CJR8; physiological direction left-to-right; experimental; PMID:38159848)

Literature: PMID:38159848
